Caption: Proposed model of molecular mechanism of SW-induced apoptosis in A549 cells. SW treatment up-regulates Bax, down-regulates Bcl-2 expression, promotes Bax translocation to mitochondria, activates mitochondria-mediated apoptotic pathway, which in turn causes the release of cytochrome c, the activation of caspase-9 and caspase-3, and the cleavage of PARP and fragmentation of internucleosomal DNA, resulting in A549 cell apoptosis.
Paper: Swainsonine Activates Mitochondria-mediated Apoptotic Pathway in Human Lung Cancer A549 Cells and Retards the Growth of Lung Cancer Xenografts. Zhaocai Li, et al. Int J Biol Sci. 2012;8(3):394-405. PMC3291856, F7
Pathway figure: Proposed model of molecular mechanism of SW-induced apoptosis in A549 cells
